estradiol benzoate, testosterone propionate drug combination
Rattus norvegicus, Comparative Toxicogenomics Database, MeSH C046521

Estradiol benzoate, testosterone propionate drug combination results in increased expression of protein:
- Acta2, Cyp19a1, Esr1, Pcna (PMID 31238046)

Estradiol benzoate, testosterone propionate drug combination results in decreased expression of protein:
- Esr2 (PMID 31238046)

Interactions in context:
- bakuchiol inhibits the reaction [estradiol benzoate, testosterone propionate drug combination results in increased expression of ACTA2 protein] (PMID 31238046)
- bakuchiol inhibits the reaction [estradiol benzoate, testosterone propionate drug combination results in increased expression of CYP19A1 protein] (PMID 31238046)
- bakuchiol inhibits the reaction [estradiol benzoate, testosterone propionate drug combination results in increased expression of ESR1 protein] (PMID 31238046)
- bakuchiol inhibits the reaction [estradiol benzoate, testosterone propionate drug combination results in decreased expression of ESR2 protein] (PMID 31238046)
- bakuchiol inhibits the reaction [estradiol benzoate, testosterone propionate drug combination results in increased expression of PCNA protein] (PMID 31238046)
